a holo [ClbO polyketide synthase] (cpd48670) in ModelSEED biochemistry

formula C14H26N3O8PR2S, charge 0; SMILES *[NH2+][C@@H](COP(=O)([O-])OCC(C)(C)[C@@H](O)C(=O)NCCC(=O)NCCS)C(*)=O

MetaCyc ClbO-PKS

Formed in:
- H+ + myristoyl-D-asparaginyl-butan-2-aminyl-malonyl-1-aminocyclopropane-1-carboxyl-acetate + myristoyl-D-asparaginyl-butan-2-aminyl-malonyl-1-aminocyclopropane-1-carboxyl-acetyl-aminomethyl-1,3-thiazole-4-carboxy-2-(aminomethyl)-1,3-thiazole-4-carboxyl-glycyl-[ClbO polyketide synthase] <=> CO2 + precolibactin 1491 + a holo [ClbO polyketide synthase] (rxn58143)
Consumed in:
- [ClbG aminomalonyltransferase]-aminomalonyl-L-serine + a holo [ClbO polyketide synthase] <=> apo-ACP (rxn57582)